MNXR113290: (2E,6E)-farnesyl-diphosphate diphosphate-lyase [(+)-gamma-cadinene-forming]

Reaction: diphosphate (MNXM11) + (+)-gamma-cadinene (MNXM1369757) = (2E,6E)-farnesyl diphosphate (MNXM1363833)
Mass and charge balanced.
EC numbers: 4.2.3.92 ((+)-gamma-cadinene synthase)

The same reaction in each source database:
- KEGG R09892 ((2E,6E)-farnesyl-diphosphate diphosphate-lyase [(+)-gamma-cadinene-forming]): trans,trans-Farnesyl diphosphate <=> (+)-gamma-Cadinene + Diphosphate
- MetaCyc RXN-8588: (2E,6E)-farnesyl diphosphate => (+)-gamma-cadinene + diphosphate
- Rhea 31827: (2E,6E)-farnesyl diphosphate = (+)-gamma-cadinene + diphosphate
- ModelSEED rxn16730 ((2E,6E)-farnesyl-diphosphate diphosphate-lyase [(+)-gamma-cadinene-forming]; (+)-gamma-cadinene synthase; R09892): Farnesyldiphosphate = PPi + H+ + (+)-gamma-Cadinene
